Organism: Homo sapiens
Source: DIANA-TarBase

Experimentally supported targets (97):
ADGRV1, ADM, AKAP12, ALG2, ANKRD17, APP, C1QTNF3, C7orf25, CAP1, CHD8, CHERP, CHMP1A, CLTC, CMAS, COL6A2, COPB2, CPB1, CREB3L2, CRLF3, CYRIB, DHX8, DSP, DYM, EDNRB, ENSG00000255103,
EPS8, EXT2, FADS1, FGFR2, GAB2, GCC1, GNAI3, GOLGB1, GOLIM4, GRB7, HIP1R, ILRUN, ITPRIPL2, KIF3B, KRR1, LONP1, MACF1, MAPK8, MCL1, MLX, MSN, MYO18A, NCALD, NPRL2, NPTX2,
OGA, ORC5, OTUD7B, P3H4, PDIA4, PNP, POGZ, POLR1D, PPME1, PRELID3B, PRPS1, PYROXD1, RAB28, RARA, RFT1, RUBCN, SEC16A, SH3PXD2A, SHROOM2, SLC4A4, SLIT1, SMAD2, SP3, SPTSSB, ST14,
SYP, SYT16, THOC1, TMEM263, TMOD1, TP53BP2, TPM1, UBA5, UBQLN1, USP12, VEZF1, VPS9D1, YAP1, YWHAZ, ZBTB48, ZC3H13, ZCCHC8, ZDHHC15, ZNF184, ZNF586, ZNF607, ZSCAN21

microRNA: hsa-miR-544a
